A mathematical model (Homo sapiens)

Compartments: default_compartment (size 1) ; Compartment_ (size 1) 

Species
- v [default_compartment]: initial 1; CHEBI:86193; UniProt Q9NZ42 PSENEN. Rate of APP cleavage in the presence of DAPT

Reactions
1. R1: (nothing) => v [default_compartment]
   rate = default_compartment * Function_for_R1(Compartment_, K1s, S, V1s)
2. R2: (nothing) => v [default_compartment]
   rate = default_compartment * Function_for_R2(Compartment_, H1, K2s, S, V2s)
3. R3: v [default_compartment] => (nothing)
   rate = default_compartment * Function_for_R3(Compartment_, H1, K2s, S, V1s)
4. R4: v [default_compartment] => (nothing)
   rate = default_compartment * Function_for_R4(Compartment_, H2, K3s, S, V2s)

Rules and equations
- K2s = K2 - (K2 - K2i) * Ii^Hxx / (Ii^Hxx + Kxx1^Hxx)
- V1s = V1 - (V1 - V1is) * Ii^Hx1 / (Ii^Hx1 + Kx1^Hx1) + (V1 - V1is) * Ii^Hx2 / (Ii^Hx2 + Kx2^Hx2) - (V1 - V1ii) * Ii^Hx2 / (Ii^Hx2 + Kx2^Hx2)
- K1s = K1 - (K1 - K1is) * Ii^Hx1 / (Ii^Hx1 + Kx1^Hx1) + (K1 - K1is) * Ii^Hx2 / (Ii^Hx2 + Kx2^Hx2) - (K1 - K1ii) * Ii^Hx2 / (Ii^Hx2 + Kx2^Hx2)
- V2s = V2 - (V2 - V2i) * Ii^Hxx / (Ii^Hxx + Kxx1^Hxx)

Functions
- Function_for_R3(Compartment_, H1, K2s, S, V1s) = Compartment_ * V1s * S^H1 / (S^H1 + K2s^H1)
- Function_for_R4(Compartment_, H2, K3s, S, V2s) = Compartment_ * V2s * S^H2 / (S^H2 + K3s^H2)
- Function_for_R1(Compartment_, K1s, S, V1s) = Compartment_ * V1s * S / (S + K1s)
- Function_for_R2(Compartment_, H1, K2s, S, V2s) = Compartment_ * V2s * S^H1 / (S^H1 + K2s^H1)

Parameters
S = 61; H1 = 1.71; H2 = 2.69; K3s = 605.01; V2 = 443.68; V2i = 0; Ii = 1000; Hxx = 0.96; Kxx1 = 70.93; K2 = 225.49; K2i = 118.41; V1 = 20.06
V1is = 451.78; Hx1 = 1.02; Kx1 = 30.18; Hx2 = 2.69; Kx2 = 553.64; V1ii = 0; K1 = 177.76; K1is = 29.52; K1ii = 34.05; V3 = 0

This is Walsh2014 - Inhibition kinetics of DAPT on APP Cleavage (BioModels BIOMD0000000617).

Organism: Homo sapiens
Publication: PMID 25374788
Annotated as: GO:0042987

Walsh2014 - Inhibition kinetics of DAPT on APP Cleavage
This model is described in the article:
Are improper kinetic models hampering drug development?
Walsh R.
PeerJ 2014; 2: e649
Abstract:
Reproducibility of biological data is a significant problem in research today. One potential contributor to this, which has received little attention, is the over complication of enzyme kinetic inhibition models. The over complication of inhibitory models stems from the common use of the inhibitory term (1 + [I]/Ki ), an equilibrium binding term that does not distinguish between inhibitor binding and inhibitory effect. Since its initial appearance in the literature, around a century ago, the perceived mechanistic methods used in its production have spurred countless inhibitory equations. These equations are overly complex and are seldom compared to each other, which has destroyed their usefulness resulting in the proliferation and regulatory acceptance of simpler models such as IC50s for drug characterization. However, empirical analysis of inhibitory data recognizing the clear distinctions between inhibitor binding and inhibitory effect can produce simple logical inhibition models. In contrast to the common divergent practice of generating new inhibitory models for every inhibitory situation that presents itself. The empirical approach to inhibition modeling presented here is broadly applicable allowing easy comparison and rational analysis of drug interactions. To demonstrate this, a simple kinetic model of DAPT, a compound that both activates and inhibits ?-secretase is examined using excel. The empirical kinetic method described here provides an improved way of probing disease mechanisms, expanding the investigation of possible therapeutic interventions.